MAP2K3 (mitogen-activated protein kinase kinase 3)
Signalling relations curated in SPIKE. Organism: Homo sapiens.

- Member of: MKK3/6 (family)
- Upstream: LRRK2 activates (+) MAP2K3 by phosphorylation. Shown only In Vitro [Gloeckner 2009, PMID 19302196]
- Upstream: MAP3K5 activates (+) MAP2K3 by phosphorylation [Sayama 2001, PMID 11029458]
- Downstream: MAP2K3 activates (+) p38 by phosphorylation [Inoue 2005, PMID 15778394]
- Downstream: MAP2K3 activates (+) MAPK14 by phosphorylation [Maytin 2001, PMID 11426938]
- Interacts with: PLCB2 (IP) [PMID 16189514]; PKN1 (Y2H) [PMID 12761180, 17145710]; DYRK1B (Y2H) [PMID 11980910, 17145710]; MAPK14 (IP) [PMID 16189514, 17255949]; SMAD7 [PMID 12589052]